Reaction: Reduced glutathione + Benzo[a]pyrene-7,8-diol <-> H2O + 7,8-Dihydro-7-hydroxy-8-S-glutathionyl-benzo[a]pyrene (SABIO-RK)